Prognostic biomarkers in clear cell renal carcinoma
Integrated analysis of long noncoding RNA associated‐competing endogenous RNA as prognostic biomarkers in clear cell renal carcinoma. Hang Yin, et al. Cancer Sci. 2018 Oct;109(10):3336-3349. PMC6172067, Figure 5

Signifcant pathway enrichment of DEmRNA. Red represents the upregulated DEmRNA. Green represents the downregulated DEmRNA. Blue represents signaling pathway. DEmRNA, differentially expressed mRNA

Candidate Homo sapiens genes, from OCR of the figure and alias matching: NTRK2, VIM, CD36, SPI1, FASLG, VEGFA, ITK
